OptFlux repository model iCyc792: Biosynthesis of unsaturated fatty acids
Organism: an organism that the file does not name
2 reactions and 1 gene.
The model file names no subsystems; reactions are grouped by the subsystem or pathway that their identifiers have in BiGG, VMH, KEGG or MetaCyc, so a group may be only a fragment of its pathway.

- Acetyl-CoA + (4Z,7Z,10Z,13Z,16Z,19Z)-Docosahexaenoyl-CoA <=> CoA + (6Z,9Z,12Z,15Z,18Z,21Z)-3-Oxotetracosahexa-6,9,12,15,18,21-enoyl-CoA in the cytosol. rxn07727 (EC 2.3.1.16), encoded by PCC7424_0494.
- Acetyl-CoA + (4Z,7Z,10Z,13Z,16Z)-Docosapentaenoyl-CoA <=> CoA + (6Z,9Z,12Z,15Z,18Z)-3-Oxotetracosapenta-6,9,12,15,18-enoyl-CoA in the cytosol. rxn07743 (EC 2.3.1.16), encoded by PCC7424_0494.